NR3C1: innate immunity interactions
Curated in InnateDB. Organism: Homo sapiens.

- NC3R1 directly interacts with CSF2 enhancer (direct interaction; CSF2 DNA). electrophoretic mobility shift assay, PMID 11509589
- NC3R1 directly interacts with IL5 promoter (direct interaction; IL5 DNA). affinity chromatography technology, PMID 18028994
- NR3C1 and EP300 physically associate with DUSP1 promoter (physical association; DUSP1 DNA). coimmunoprecipitation, epithelial cell of lung, lung adenocarcinoma cell line, PMID 21060794
- NR3C1 physically associates with CAMK2N1 mRNA (physical association; CAMK2N1 RNA). anti bait coimmunoprecipitation, epithelial cell, bronchial epithelial cell line, PMID 21148795
- NR3C1 physically associates with CCL11 promoter (physical association; CCL11 DNA). chromatin immunoprecipitation assay, smooth muscle cell, aorta smooth muscle cell line, PMID 15531761
- NR3C1 physically associates with CCL2 mRNA (physical association; CCL2 RNA). anti bait coimmunoprecipitation, epithelial cell, bronchial epithelial cell line, PMID 21148795
- NR3C1 physically associates with CCL7 mRNA (physical association; CCL7 RNA). anti bait coimmunoprecipitation, epithelial cell, bronchial epithelial cell line, PMID 21148795
- NR3C1 physically associates with DUSP1 promoter (physical association; DUSP1 DNA). chromatin immunoprecipitation assay, epithelial cell of lung, lung adenocarcinoma cell line, PMID 21060794
- NR3C1 physically associates with DUSP1 promoter (physical association; DUSP1 DNA). chromatin immunoprecipitation assay, monocyte, peripheral blood mononuclear cell, PMID 24418482
- NR3C1 physically associates with HDAC1 (physical association). anti tag coimmunoprecipitation, epithelial cell, embryonic kidney cell line, PMID 18028994
- NR3C1 physically associates with MLF2 mRNA (physical association; MLF2 RNA). anti bait coimmunoprecipitation, epithelial cell, bronchial epithelial cell line, PMID 21148795
- NR3C1 physically associates with MTX1 mRNA (physical association; MTX1 RNA). anti bait coimmunoprecipitation, epithelial cell, bronchial epithelial cell line, PMID 21148795
- NR3C1 physically associates with PLA2G4A promoter (physical association). chromatin immunoprecipitation assay, fibroblast, amnion, PMID 20203101; chromatin immunoprecipitation assay, fibroblast, amnion, PMID 17901074
- NR3C1 physically associates with PPARG (physical association). anti bait coimmunoprecipitation, smooth muscle cell, aorta smooth muscle cell line, PMID 15531761
- NR3C1 physically associates with TAF6 mRNA (physical association; TAF6 RNA). anti bait coimmunoprecipitation, epithelial cell, bronchial epithelial cell line, PMID 21148795
- NR3C1 physically associates with TCF3 mRNA (physical association; TCF3 RNA). anti bait coimmunoprecipitation, epithelial cell, bronchial epithelial cell line, PMID 21148795
- RELA physically associates with NR3C1 (physical association). anti bait coimmunoprecipitation, epithelial cell of lung, lung adenocarcinoma cell line, PMID 23871663